Curated chemical-gene interactions, Comparative Toxicogenomics Database
Organism: Trichinella nativa

The compound results in decreased expression of protein:
- HSP70 (PMID 12410594)

Compound: Albendazole (MeSH D015766)
